Lig4-Xrcc4 complex
Type: complex
Organism: Homo sapiens
Identifier: SIGNOR-C354
Members: LIG4, XRCC4

Targets:
- Lig4-Xrcc4 complex (complex) up-regulates DNA_repair (phenotype). PMID 19837014